Organism: Escherichia coli K-12 MG1655
Location: Cell inner membrane; Multi-pass membrane protein
General function: Involved in transporter activity
Specific function: Transports acetate

Metabolites:
Acetic acid

Gene Ontology:
Component: cell part; integral to membrane; integral to plasma membrane; intrinsic to membrane; membrane; membrane part
Function: transporter activity
Process: establishment of localization; transmembrane transport; transport

References:
PMID 19376874

Protein: Cation/acetate symporter ActP (actP, BWG_3781, UniProt C5A160); also called Acetate permease, Acetate transporter ActP